tideglusib
Homo sapiens, Comparative Toxicogenomics Database, MeSH C520571

Tideglusib results in decreased activity of protein:
- GSK3B (PMID 30965670)

Tideglusib results in increased expression of protein modified form:
- GSK3B (PMID 30965670)

Interactions in context:
- NFE2L2 protein promotes the reaction [tideglusib inhibits the reaction [1-Methyl-4-phenylpyridinium results in decreased expression of HMOX1 mRNA]] (PMID 30965670)
- tideglusib inhibits the reaction [1-Methyl-4-phenylpyridinium results in decreased expression of HMOX1 mRNA] (PMID 30965670)
- tideglusib inhibits the reaction [1-Methyl-4-phenylpyridinium results in increased expression of HMOX1 mRNA] (PMID 30965670)
- NFE2L2 protein promotes the reaction [tideglusib inhibits the reaction [1-Methyl-4-phenylpyridinium results in decreased expression of NQO1 mRNA]] (PMID 30965670)
- NFE2L2 protein promotes the reaction [tideglusib inhibits the reaction [1-Methyl-4-phenylpyridinium results in decreased expression of NQO1 protein]] (PMID 30965670)
- tideglusib inhibits the reaction [1-Methyl-4-phenylpyridinium results in increased expression of NFE2L2 mRNA] (PMID 30965670)
- tideglusib promotes the reaction [1-Methyl-4-phenylpyridinium results in increased expression of NFE2L2 mRNA] (PMID 30965670)
- tideglusib inhibits the reaction [1-Methyl-4-phenylpyridinium results in decreased expression of NQO1 mRNA] (PMID 30965670)
- tideglusib inhibits the reaction [1-Methyl-4-phenylpyridinium results in decreased expression of NQO1 protein] (PMID 30965670)
- tideglusib inhibits the reaction [1-Methyl-4-phenylpyridinium results in increased expression of NQO1 mRNA] (PMID 30965670)
- tideglusib inhibits the reaction [1-Methyl-4-phenylpyridinium results in decreased expression of PPARG protein] (PMID 30965670)

Effects on cell and tissue processes:
- tideglusib promotes the reaction [1-Methyl-4-phenylpyridinium results in increased glutathione metabolic process], in Neural Stem Cells, Cell Line, Tumor (PMID 30965670)
- tideglusib promotes the reaction [[1-Methyl-4-phenylpyridinium results in increased glutathione metabolic process] which results in increased abundance of Glutathione], in Neural Stem Cells, Cell Line, Tumor (PMID 30965670)
- tideglusib promotes the reaction [[1-Methyl-4-phenylpyridinium results in increased positive regulation of transferase activity] which results in increased glutathione transferase activity], in Neural Stem Cells, Cell Line, Tumor (PMID 30965670)
- NFE2L2 protein promotes the reaction [tideglusib inhibits the reaction [1-Methyl-4-phenylpyridinium results in increased negative regulation of cell population proliferation]], in Neural Stem Cells, Cell Line, Tumor (PMID 30965670)
- tideglusib inhibits the reaction [1-Methyl-4-phenylpyridinium results in increased negative regulation of cell population proliferation], in Neural Stem Cells, Cell Line, Tumor (PMID 30965670)
- tideglusib inhibits the reaction [1-Methyl-4-phenylpyridinium results in increased negative regulation of mitochondrial membrane potential], in Neural Stem Cells, Cell Line, Tumor (PMID 30965670)
- tideglusib inhibits the reaction [1-Methyl-4-phenylpyridinium results in increased negative regulation of protein localization to nucleus], in Neural Stem Cells, Cell Line, Tumor (PMID 30965670)
- tideglusib inhibits the reaction [[1-Methyl-4-phenylpyridinium results in increased negative regulation of protein localization to nucleus] which affects the localization of NFE2L2 protein], in Neural Stem Cells, Cell Line, Tumor (PMID 30965670)
- tideglusib inhibits the reaction [1-Methyl-4-phenylpyridinium results in increased positive regulation of reactive oxygen species biosynthetic process], in Neural Stem Cells, Cell Line, Tumor (PMID 30965670)
- tideglusib promotes the reaction [1-Methyl-4-phenylpyridinium results in increased positive regulation of transferase activity], in Neural Stem Cells, Cell Line, Tumor (PMID 30965670)
